iECED1_1282: Membrane Lipid Metabolism
Organism: Escherichia coli ED1a
52 reactions and 15 genes.

1. Acyl-CoA dehydrogenase (butanoyl-CoA), EC 1.3.99.3, 1.3.8.1, 1.3.99.-, 1.3.3.6, 1.3.8.7
   Butanoyl-CoA + FAD ⇌ Crotonoyl-CoA + FADH2  (cytosol)
   Genes: fadE [ECED1_0255]

2. 3-hydroxyacyl-CoA dehydratase (3-hydroxybutanoyl-CoA), EC 4.2.1.150, 4.2.1.17, 4.2.1.55
   (S)-3-Hydroxybutanoyl-CoA ⇌ Crotonoyl-CoA + H2O  (cytosol)
   Genes: fadB [ECED1_4548] or yfcX [ECED1_2804]

3. Acyl-CoA dehydrogenase (hexanoyl-CoA), EC 1.3.99.3
   FAD + Hexanoyl-CoA (n-C6:0CoA) ⇌ FADH2 + Trans-Hex-2-enoyl-CoA  (cytosol)
   Genes: fadE [ECED1_0255]

4. 3-hydroxyacyl-CoA dehydratase (3-hydroxyhexanoyl-CoA), EC 4.2.1.17, 4.2.1.74
   (S)-3-Hydroxyhexanoyl-CoA ⇌ H2O + Trans-Hex-2-enoyl-CoA  (cytosol)
   Genes: fadB [ECED1_4548] or yfcX [ECED1_2804]

5. Acyl-CoA dehydrogenase (octanoyl-CoA), EC 1.3.99.3, 1.3.99.-, 1.3.3.6, 1.3.8.8, 1.3.8.7
   FAD + Octanoyl-CoA (n-C8:0CoA) ⇌ FADH2 + Trans-Oct-2-enoyl-CoA  (cytosol)
   Genes: fadE [ECED1_0255]

6. 3-hydroxyacyl-CoA dehydratase (3-hydroxyoctanoyl-CoA), EC 4.2.1.17, 4.2.1.74
   (S)-3-Hydroxyoctanoyl-CoA ⇌ H2O + Trans-Oct-2-enoyl-CoA  (cytosol)
   Genes: fadB [ECED1_4548] or yfcX [ECED1_2804]

7. Acyl-CoA dehydrogenase (decanoyl-CoA), EC 1.3.99.3
   Decanoyl-CoA (n-C10:0CoA) + FAD ⇌ Trans-Dec-2-enoyl-CoA + FADH2  (cytosol)
   Genes: fadE [ECED1_0255]

8. 3-hydroxyacyl-CoA dehydratase (3-hydroxydecanoyl-CoA), EC 4.2.1.17, 4.2.1.74
   (S)-3-Hydroxydecanoyl-CoA ⇌ Trans-Dec-2-enoyl-CoA + H2O  (cytosol)
   Genes: fadB [ECED1_4548] or yfcX [ECED1_2804]

9. Acyl-CoA dehydrogenase (dodecanoyl-CoA), EC 1.3.99.3, 1.3.99.-, 1.3.3.6, 1.3.8.8, 1.3.8.7
   Dodecanoyl-CoA (n-C12:0CoA) + FAD ⇌ Trans-Dodec-2-enoyl-CoA + FADH2  (cytosol)
   Genes: fadE [ECED1_0255]

10. 3-hydroxyacyl-CoA dehydratase (3-hydroxydodecanoyl-CoA), EC 4.2.1.17, 4.2.1.74
   (S)-3-Hydroxydodecanoyl-CoA ⇌ Trans-Dodec-2-enoyl-CoA + H2O  (cytosol)
   Genes: fadB [ECED1_4548] or yfcX [ECED1_2804]

11. Acyl-CoA dehydrogenase (tetradecanoyl-CoA), EC 1.3.99.3, 1.3.8.9, 1.3.99.-, 1.3.3.6, 1.3.8.8, 1.3.8.7
   FAD + Tetradecanoyl-CoA (n-C14:0CoA) ⇌ FADH2 + Trans-Tetradec-2-enoyl-CoA  (cytosol)
   Genes: fadE [ECED1_0255]

12. 3-cis-2-trans-enoyl-CoA isomerase, EC 5.3.3.8
   Tetradecenoyl-CoA (n-C14:1CoA) ⇌ Trans-Tetradec-2-enoyl-CoA  (cytosol)
   Genes: fadB [ECED1_4548]

13. 3-hydroxyacyl-CoA dehydratase (3-hydroxytetradecanoyl-CoA), EC 4.2.1.17, 4.2.1.74
   (S)-3-Hydroxytetradecanoyl-CoA ⇌ H2O + Trans-Tetradec-2-enoyl-CoA  (cytosol)
   Genes: fadB [ECED1_4548] or yfcX [ECED1_2804]

14. Acyl-CoA dehydrogenase (octadecanoyl-CoA)
   FAD + Stearoyl-CoA (n-C18:0CoA) ⇌ FADH2 + Trans-Octadec-2-enoyl-CoA  (cytosol)
   Genes: fadE [ECED1_0255]

15. 3-cis-2-trans-enoyl-CoA isomerase, EC 5.3.3.8
   Octadecenoyl-CoA (n-C18:1CoA) ⇌ Trans-Octadec-2-enoyl-CoA  (cytosol)
   Genes: fadB [ECED1_4548]

16. 3-hydroxyacyl-CoA dehydratase (3-hydroxyoctadecanoyl-CoA), EC 4.2.1.134, 4.2.1.17
   (S)-3-Hydroxyoctadecanoyl-CoA ⇌ H2O + Trans-Octadec-2-enoyl-CoA  (cytosol)
   Genes: fadB [ECED1_4548] or yfcX [ECED1_2804]

17. 3-cis-2-trans-enoyl-CoA isomerase, EC 5.3.3.8
   Hexadecenoyl-CoA (n-C16:1CoA) ⇌ Trans-Hexadec-2-enoyl-CoA  (cytosol)
   Genes: fadB [ECED1_4548]

18. Acyl-CoA dehydrogenase (hexadecanoyl-CoA), EC 1.3.99.3, 1.3.8.9, 1.3.99.-, 1.3.3.6, 1.3.8.8, 1.3.8.7
   FAD + Palmitoyl-CoA (n-C16:0CoA) ⇌ FADH2 + Trans-Hexadec-2-enoyl-CoA  (cytosol)
   Genes: fadE [ECED1_0255]

19. 3-hydroxyacyl-CoA dehydratase (3-hydroxyhexadecanoyl-CoA), EC 4.2.1.17, 4.2.1.74
   (S)-3-Hydroxyhexadecanoyl-CoA ⇌ H2O + Trans-Hexadec-2-enoyl-CoA  (cytosol)
   Genes: fadB [ECED1_4548] or yfcX [ECED1_2804]

20. 3-cis-2-trans-enoyl-CoA isomerase, EC 5.3.3.8
   Octadecenoyl-CoA (n-C18:1CoA) → Trans-Octadec-2-enoyl-CoA  (cytosol)
   Genes: fadB [ECED1_4548]

21. 3-cis-2-trans-enoyl-CoA isomerase, EC 5.3.3.8
   Hexadecenoyl-CoA (n-C16:1CoA) → Trans-Hexadec-2-enoyl-CoA  (cytosol)
   Genes: fadB [ECED1_4548]

22. 3-cis-2-trans-enoyl-CoA isomerase, EC 5.3.3.8
   Tetradecenoyl-CoA (n-C14:1CoA) → Trans-Tetradec-2-enoyl-CoA  (cytosol)
   Genes: fadB [ECED1_4548]

23. Acetyl-CoA C-acetyltransferase, EC 2.3.1.9
   2 Acetyl-CoA ⇌ Acetoacetyl-CoA + CoA  (cytosol)
   Genes: atoB [ECED1_2691] or yfcY [ECED1_2805] or fadA [ECED1_4547]

24. 3-hydroxyacyl-CoA dehydrogenase (acetoacetyl-CoA), EC 1.1.1.35
   Acetoacetyl-CoA + H+ + NADH ⇌ (S)-3-Hydroxybutanoyl-CoA + NAD+  (cytosol)
   Genes: fadB [ECED1_4548] or yfcX [ECED1_2804]

25. 3-hydroxyacyl-CoA dehydrogenase (acetoacetyl-CoA), EC 1.1.1.35
   (S)-3-Hydroxybutanoyl-CoA + NAD+ → Acetoacetyl-CoA + H+ + NADH  (cytosol)
   Genes: fadB [ECED1_4548] or yfcX [ECED1_2804]

26. Acetyl-CoA C-acyltransferase (butanoyl-CoA) (r), EC 2.3.1.9, 2.3.1.16
   Acetyl-CoA + Butanoyl-CoA ⇌ 3-Oxohexanoyl-CoA + CoA  (cytosol)
   Genes: yfcY [ECED1_2805] or fadA [ECED1_4547]

27. 3-hydroxyacyl-CoA dehydrogenase (3-oxohexanoyl-CoA), EC 1.1.1.35, 1.1.1.211
   3-Oxohexanoyl-CoA + H+ + NADH ⇌ (S)-3-Hydroxyhexanoyl-CoA + NAD+  (cytosol)
   Genes: fadB [ECED1_4548] or yfcX [ECED1_2804]

28. 3-hydroxyacyl-CoA dehydrogenase (3-oxohexanoyl-CoA), EC 1.1.1.35, 1.1.1.211
   (S)-3-Hydroxyhexanoyl-CoA + NAD+ → 3-Oxohexanoyl-CoA + H+ + NADH  (cytosol)
   Genes: fadB [ECED1_4548] or yfcX [ECED1_2804]

29. Acetyl-CoA C-acyltransferase (hexanoyl-CoA) (r), EC 2.3.1.9
   Acetyl-CoA + Hexanoyl-CoA (n-C6:0CoA) ⇌ 3-Oxooctanoyl-CoA + CoA  (cytosol)
   Genes: yfcY [ECED1_2805] or fadA [ECED1_4547]

30. 3-hydroxyacyl-CoA dehydrogenase (3-oxooctanoyl-CoA), EC 1.1.1.35, 1.1.1.211
   3-Oxooctanoyl-CoA + H+ + NADH ⇌ (S)-3-Hydroxyoctanoyl-CoA + NAD+  (cytosol)
   Genes: fadB [ECED1_4548] or yfcX [ECED1_2804]

31. 3-hydroxyacyl-CoA dehydrogenase (3-oxooctanoyl-CoA), EC 1.1.1.35, 1.1.1.211
   (S)-3-Hydroxyoctanoyl-CoA + NAD+ → 3-Oxooctanoyl-CoA + H+ + NADH  (cytosol)
   Genes: yfcX [ECED1_2804] or fadB [ECED1_4548]

32. Acetyl-CoA C-acyltransferase (octanoyl-CoA) (r), EC 2.3.1.9, 2.3.1.16
   Acetyl-CoA + Octanoyl-CoA (n-C8:0CoA) ⇌ 3-Oxodecanoyl-CoA + CoA  (cytosol)
   Genes: yfcY [ECED1_2805] or fadA [ECED1_4547]

33. 3-hydroxyacyl-CoA dehydrogenase (3-oxodecanoyl-CoA), EC 1.1.1.35, 1.1.1.211
   3-Oxodecanoyl-CoA + H+ + NADH ⇌ (S)-3-Hydroxydecanoyl-CoA + NAD+  (cytosol)
   Genes: fadB [ECED1_4548] or yfcX [ECED1_2804]

34. 3-hydroxyacyl-CoA dehydrogenase (3-oxodecanoyl-CoA), EC 1.1.1.35, 1.1.1.211
   (S)-3-Hydroxydecanoyl-CoA + NAD+ → 3-Oxodecanoyl-CoA + H+ + NADH  (cytosol)
   Genes: fadB [ECED1_4548] or yfcX [ECED1_2804]

35. Acetyl-CoA C-acyltransferase (decanoyl-CoA) (r), EC 2.3.1.9
   Acetyl-CoA + Decanoyl-CoA (n-C10:0CoA) ⇌ 3-Oxododecanoyl-CoA + CoA  (cytosol)
   Genes: yfcY [ECED1_2805] or fadA [ECED1_4547]

36. 3-hydroxyacyl-CoA dehydrogenase (3-oxododecanoyl-CoA), EC 1.1.1.35, 1.1.1.211
   3-Oxododecanoyl-CoA + H+ + NADH ⇌ (S)-3-Hydroxydodecanoyl-CoA + NAD+  (cytosol)
   Genes: fadB [ECED1_4548] or yfcX [ECED1_2804]

37. 3-hydroxyacyl-CoA dehydrogenase (3-oxododecanoyl-CoA), EC 1.1.1.35, 1.1.1.211
   (S)-3-Hydroxydodecanoyl-CoA + NAD+ → 3-Oxododecanoyl-CoA + H+ + NADH  (cytosol)
   Genes: fadB [ECED1_4548] or yfcX [ECED1_2804]

38. Acetyl-CoA C-acyltransferase (dodecanoyl-CoA) (r), EC 2.3.1.9, 2.3.1.16
   Acetyl-CoA + Dodecanoyl-CoA (n-C12:0CoA) ⇌ 3-Oxotetradecanoyl-CoA + CoA  (cytosol)
   Genes: yfcY [ECED1_2805] or fadA [ECED1_4547]

39. 3-hydroxyacyl-CoA dehydrogenase (3-oxotetradecanoyl-CoA), EC 1.1.1.35, 1.1.1.211
   3-Oxotetradecanoyl-CoA + H+ + NADH ⇌ (S)-3-Hydroxytetradecanoyl-CoA + NAD+  (cytosol)
   Genes: fadB [ECED1_4548] or yfcX [ECED1_2804]

40. 3-hydroxyacyl-CoA dehydrogenase (3-oxotetradecanoyl-CoA), EC 1.1.1.35, 1.1.1.211
   (S)-3-Hydroxytetradecanoyl-CoA + NAD+ → 3-Oxotetradecanoyl-CoA + H+ + NADH  (cytosol)
   Genes: fadB [ECED1_4548] or yfcX [ECED1_2804]

41. Acetyl-CoA C-acyltransferase (tetradecanoyl-CoA) (r), EC 2.3.1.9, 2.3.1.16, 2.3.1.155
   Acetyl-CoA + Tetradecanoyl-CoA (n-C14:0CoA) ⇌ 3-Oxohexadecanoyl-CoA + CoA  (cytosol)
   Genes: yfcY [ECED1_2805] or fadA [ECED1_4547]

42. 3-hydroxyacyl-CoA dehydrogenase (3-oxohexadecanoyl-CoA), EC 1.1.1.35, 1.1.1.211
   3-Oxohexadecanoyl-CoA + H+ + NADH ⇌ (S)-3-Hydroxyhexadecanoyl-CoA + NAD+  (cytosol)
   Genes: fadB [ECED1_4548] or yfcX [ECED1_2804]

43. 3-hydroxyacyl-CoA dehydrogenase (3-oxohexadecanoyl-CoA), EC 1.1.1.35, 1.1.1.211
   (S)-3-Hydroxyhexadecanoyl-CoA + NAD+ → 3-Oxohexadecanoyl-CoA + H+ + NADH  (cytosol)
   Genes: fadB [ECED1_4548] or yfcX [ECED1_2804]

44. Acetyl-CoA acyltransferase (hexadecanoyl-CoA), (r)
   3-Oxooctadecanoyl-CoA + CoA ⇌ Acetyl-CoA + Palmitoyl-CoA (n-C16:0CoA)  (cytosol)
   Genes: yfcY [ECED1_2805] or fadA [ECED1_4547]

45. Acetyl-CoA carboxylase, EC 6.4.1.2
   Acetyl-CoA + ATP + Bicarbonate → ADP + H+ + Malonyl CoA + Phosphate  (cytosol)
   Genes: accA [ECED1_0191] and accD [ECED1_2780] and accB [ECED1_3906] and accC [ECED1_3907]

46. Malonyl-CoA-ACP transacylase, EC 2.3.1.85, 2.3.1.86, 2.3.1.0, 2.3.1.39, 2.3.1.-
   Acyl carrier protein + Malonyl CoA ⇌ CoA + Malonyl-[acyl-carrier protein]  (cytosol)
   Genes: acpP [ECED1_1237] and fabD [ECED1_1235]

47. Beta-ketoacyl-ACP synthase, EC 2.3.1.180, 2.3.1.85, 2.3.1.86, 2.3.1.179, 2.3.1.-, 2.3.1.41
   Acetyl-ACP + H+ + Malonyl-[acyl-carrier protein] → Acyl carrier protein + Acetoacetyl-ACP + CO2  (cytosol)
   Genes: fabB [ECED1_2787] or fabF [ECED1_1238]

48. Acetyl-CoA ACP transacylase, EC 2.3.1.180, 2.3.1.85, 2.3.1.86, 2.3.1.179, 2.3.1.-, 2.3.1.38, 2.3.1.41
   Acyl carrier protein + Acetyl-CoA ⇌ Acetyl-ACP + CoA  (cytosol)
   Genes: acpP [ECED1_1237] and fabH [ECED1_1234]

49. Beta-ketoacyl-ACP synthase (2), EC 2.3.1.180
   Acetyl-CoA + H+ + Malonyl-[acyl-carrier protein] → Acetoacetyl-ACP + CO2 + CoA  (cytosol)
   Genes: fabH [ECED1_1234]

50. Malonyl-ACP decarboxylase, EC 4.1.1.87
   H+ + Malonyl-[acyl-carrier protein] → Acetyl-ACP + CO2  (cytosol)
   Genes: fabB [ECED1_2787]

51. 3-hydroxyacyl-CoA dehydrogenase (3-oxooctadecanoyl-CoA), peroxisomal, EC 1.1.1.35
   3-Oxooctadecanoyl-CoA + H+ + NADH ⇌ (S)-3-Hydroxyoctadecanoyl-CoA + NAD+  (cytosol)
   Genes: fadB [ECED1_4548] or yfcX [ECED1_2804]

52. 3-hydroxyacyl-CoA dehydrogenase (3-oxooctadecanoyl-CoA), EC 1.1.1.35
   (S)-3-Hydroxyoctadecanoyl-CoA + NAD+ → 3-Oxooctadecanoyl-CoA + H+ + NADH  (cytosol)
   Genes: fadB [ECED1_4548] or yfcX [ECED1_2804]

Genes: atoB, yfcY, fadA, accA, accD, accB, accC, fadE, acpP, fabH, fadB, yfcX, fabB, fabF, fabD